EC 1.14.13.212: 1,3,7-trimethyluric acid 5-monooxygenase (BRENDA)
MetaCyc pathways: caffeine degradation V (bacteria, via trimethylurate)

Protein:
- tmuM (I7ASS7); Pseudomonas sp. [Mohanty 2012]
- tmuM (I7ASS7) (gene tmuM); Pseudomonas sp. [Summers 2015]

Natural substrates and products:
- 1,3,7-trimethylurate + NADH + H+ + O2 -> 1,3,7-trimethyl-5-hydroxyisourate + NAD+ + H2O; Pseudomonas sp. [Mohanty 2012, Summers 2015]

Substrates and products:
- enzyme TmuM prefers trimethyluric acids and, to a lesser extent, dimethyluric acids as substrates, but it exhibits no activity on uric acid; Pseudomonas sp. [Mohanty 2012]
- 1,3-dimethylurate + NADH + H+ + O2 -> 1,3-dimethyl-5-hydroxyisourate + NAD+ + H2O; Pseudomonas sp. [Mohanty 2012]
- 1-methylurate + NADH + H+ + O2 -> 1-methyl-5-hydroxyisourate + NAD+ + H2O (low activity); Pseudomonas sp. [Mohanty 2012]
- 3,7-dimethylurate + NADH + H+ + O2 -> 3,7-dimethyl-5-hydroxyisourate + NAD+ + H2O (best substrate); Pseudomonas sp. [Mohanty 2012]

Cofactors:
- FAD (flavoprotein); Pseudomonas sp. [Mohanty 2012]
- NADH; Pseudomonas sp. [Summers 2015]
- NADH (dependent on); Pseudomonas sp. [Mohanty 2012]

KM:
- 0.0012 mM for 1-Methylurate (pH 7.5, 30°C); Pseudomonas sp. [Mohanty 2012]
- 0.0013 mM for 3,7-dimethylurate (pH 7.5, 30°C); Pseudomonas sp. [Mohanty 2012]
- 0.0102 mM for 1,3,7-trimethylurate (pH 7.5, 30°C); Pseudomonas sp. [Mohanty 2012]
- 0.1265 mM for 1,3-dimethylurate (pH 7.5, 30°C); Pseudomonas sp. [Mohanty 2012]

kcat:
- 0.485 s-1 for 1-Methylurate (pH 7.5, 30°C); Pseudomonas sp. [Mohanty 2012]
- 1.97 s-1 for 3,7-dimethylurate (pH 7.5, 30°C); Pseudomonas sp. [Mohanty 2012]
- 3.08 s-1 for 1,3-dimethylurate (pH 7.5, 30°C); Pseudomonas sp. [Mohanty 2012]
- 7.48 s-1 for 1,3,7-trimethylurate (pH 7.5, 30°C); Pseudomonas sp. [Mohanty 2012]

kcat/KM:
- 1490 mM-1 s-1 for 3,7-dimethylurate (pH 7.5, 30°C); Pseudomonas sp. [Mohanty 2012]
- 25 mM-1 s-1 for 1,3-dimethylurate (pH 7.5, 30°C); Pseudomonas sp. [Mohanty 2012]
- 408.3 mM-1 s-1 for 1-Methylurate (pH 7.5, 30°C); Pseudomonas sp. [Mohanty 2012]
- 735 mM-1 s-1 for 1,3,7-trimethylurate (pH 7.5, 30°C); Pseudomonas sp. [Mohanty 2012]

Specific activity:
- 4.128 µmol/min/mg (purified native enzyme, pH 7.5, 30°C); Pseudomonas sp. [Mohanty 2012]

Function:
- homology models of trimethyluric acid monooxygenase against uric acid oxidase HpxO (which catalyzes uric acid to 5-hydroxyisourate) reveal a much bigger and hydrophobic cavity to accommodate the larger substrates; Pseudomonas sp. [Mohanty 2012]
- evolution (genes involved in the caffeine C-8 oxidation pathway are located in a 25.2-kb genomic DNA fragment of CBB1, including cdhABC (coding for caffeine dehydrogenase) and tmuM (coding for TmuM), Physical map of genes for caffeine transformation in a 25.2-kb gene cluster in Pseudomonas sp. strain CBB1, overview); Pseudomonas sp. [Mohanty 2012]
- metabolism (the enzyme takes part in the caffeine C-8 oxidation pathway as the second enzyme, a NADH-dependent trimethyluric acid monooxygenase that catalyzes the conversion of trimethylurate to 1,3,7-trimethyl-5-hydroxyisourate. This product spontaneously decomposes to racemic 3,6,8-trimethylallantoin); Pseudomonas sp. [Mohanty 2012]
- metabolism (two distinct caffeine metabolic pathways in bacteria: N-demethylation and C-8 oxidation, the NADH-dependent trimethyluric acid monooxygenase is involved in the latter catalyzing the second step of the C-8 oxidation pathway, overview); Pseudomonas sp. [Summers 2015]

Subunits:
- x * 43000; Pseudomonas sp. [Summers 2015]

Molecular weight:
- 43000 Da (x * 43000); Pseudomonas sp. [Summers 2015]

pH optimum:
- 7.5 (assay at); Pseudomonas sp. [Mohanty 2012]

Temperature optimum:
- 30 °C (assay at); Pseudomonas sp. [Mohanty 2012]

Cloning:
- gene tmuM, DNA and amino acid sequence determination and analysis, genes involved in the caffeine C-8 oxidation pathway are located in a 25.2-kb genomic DNA fragment of CBB1, including cdhABC (coding for caffeine dehydrogenase) and tmuM (coding for TmuM); Pseudomonas sp. [Mohanty 2012]
- gene tmuM, genes involved in the caffeine C-8 oxidation pathway are located in a 25.2-kb genomic DNA fragment of CBB1, including cdhABC (coding for caffeine dehydrogenase) and tmuM (coding for TmuM); Pseudomonas sp. [Summers 2015]

Purification:
- native enzyme 55fold from strain CBB1 by anion exchange, affinity, and hydrophobic interaction chromatography, followed by gel filtration; Pseudomonas sp. [Mohanty 2012]

Application:
- agriculture (treatment of coffee waste with caffeine-degrading microorganisms (either wild type or recombinant) may transform the waste into a valuable by-product, rather than a waste stream, because a caffeine concentration in the waste greater than 1% makes it unsuitable as animal feed or as a biofuel feedstock); Pseudomonas sp. [Summers 2015]

Names used:
- NADH-dependent trimethyluric acid monooxygenase; Pseudomonas sp. [Mohanty 2012, Summers 2015]
- tmuM; Pseudomonas sp. [Mohanty 2012, Summers 2015]

References:
[Mohanty 2012] Mohanty, S.K.; Yu, C.L.; Das, S.; Louie, T.M.; Gakhar, L.; Subramanian, M. Delineation of the caffeine C-8 oxidation pathway in Pseudomonas sp. strain CBB1 via characterization of a new trimethyluric acid monooxygenase and genes involved in trimethyluric acid metabolism (2012), J. Bacteriol., 194, 3872-3882.
[Summers 2015] Summers, R.; Mohanty, S.; Gopishetty, S.; Subramanian, M. Genetic characterization of caffeine degradation by bacteria and its potential applications (2015), Microb. Biotechnol., 8, 369-378.